MYCL (v-myc myelocytomatosis viral oncogene homolog 1, lung carcinoma derived (avian))
Signalling relations curated in SPIKE. Organism: Homo sapiens.

- Member of: Myc (family)
- Interacts with: MAX (IP) [PMID 10229200, 16189514]